Automatic matches of the figure's words to Homo sapiens gene names (unchecked): GRM4, MAPK3, CREB5, GRM5, GRM3, GRM1, PRKD3, GRM6, CREB1, ATF2, MAPK14, CREB3L4, PRKCH, GRM2, CREB3L3, LIMK1, MAPK8, CREB3L1, PRKCI, PRKCG, PRKCQ, CREM, GRM8, CREB3, MAPK10, MAPK13, GRM7, PRKCB, ATF1, PRKCD, PRKCE, CREB3L2, MAPK11, MAPK9, MAPK1, PRKCA, MAPK12, PRKCZ

Caption: Estradiol membrane signaling induces spinogenesis in the ARH. (A) During low estradiol conditions, as during diestrus, ARH neurons have a population of mature spines. The ERα-mGluR1a signaling complex is not stimulated. (B) Estradiol induces the formation of thin, filapodial spines by stimulating the ERα-mGluR1a signaling complex leading to activation of PKC and LIM kinase and the phosphorylation of cofilin. The deactivation of cofilin allows new spines to grow. EMS stimulates gene expression through the activation of the MAPK pathway leading to CREB-mediated transcription. (C) With time, mushroom-shaped spines appear in the ARH. These spines are thought to be functional and stable. The time course of their appearance coincides with the display of lordosis behavior in the female rat, starting at 20 hours after estradiol treatment. Whether the necessary gene transcription for spine maturation is regulated by membrane to nucleus signaling (B) or the result of direct nuclear action (C) is being investigated. Some immature spines are eliminated (C). In the ARH, the mechanism of this degeneration is not clear, but is probably due to a failure to associate with a presynaptic element, which stabilizes the spine.
Paper: Membrane-initiated estradiol actions mediate structural plasticity and reproduction. Paul Micevych, et al. Front Neuroendocrinol. ;33(4):331-341. PMC3496015, Figure 3
Pathway figure: Estradiol membrane signaling induces spinogenesis in the ARH
